# branched-chain amino acid aminotransferase
KEGG ortholog K00826
Symbol: ilvE
EC: 2.6.1.42

Reactions catalysed:
- L-Leucine + 2-Oxoglutarate <=> 4-Methyl-2-oxopentanoate + L-Glutamate (R01090)
- L-Valine + 2-Oxoglutarate <=> 3-Methyl-2-oxobutanoic acid + L-Glutamate (R01214)
- L-Isoleucine + 2-Oxoglutarate <=> (S)-3-Methyl-2-oxopentanoic acid + L-Glutamate (R02199)
- 2-Oxo-5-methylthiopentanoic acid + L-Amino acid <=> Homomethionine + 2-Oxo acid (R08622)
- 2-Oxo-6-methylthiohexanoic acid + L-Amino acid <=> Dihomomethionine + 2-Oxo acid (R08626)
- (S)-2-Aminobutanoate + 2-Oxoglutarate <=> 2-Oxobutanoate + L-Glutamate (R10991)

Pathways:
- Cysteine and methionine metabolism (map00270)
- Valine, leucine and isoleucine degradation (map00280)
- Valine, leucine and isoleucine biosynthesis (map00290)
- Pantothenate and CoA biosynthesis (map00770)
- Glucosinolate biosynthesis (map00966)
- Metabolic pathways (map01100)
- Biosynthesis of secondary metabolites (map01110)
- 2-Oxocarboxylic acid metabolism (map01210)
- Biosynthesis of amino acids (map01230)
- Biosynthesis of cofactors (map01240)

Modules:
- Valine/isoleucine biosynthesis, pyruvate => valine / 2-oxobutanoate => isoleucine (M00019)
- Leucine degradation, leucine => acetoacetate + acetyl-CoA (M00036)
- Pantothenate biosynthesis, valine/L-aspartate => pantothenate (M00119)
- Isoleucine biosynthesis, threonine => 2-oxobutanoate => isoleucine (M00570)

Diseases:
- Hypervalinemia and hyperleucine-isoleucinemia (H02546)

Functional classification:
- KEGG Orthology (KO) > Brite Hierarchies > Protein families: metabolism > Amino acid related enzymes
- Enzymes > 2. Transferases > 2.6  Transferring nitrogenous groups > 2.6.1  Transaminases > 2.6.1.42  branched-chain-amino-acid transaminase
- Amino acid related enzymes > Aminotransferase (transaminase) > Class IV

Genes in model organisms:
- Homo sapiens (human): BCAT1, BCAT2
- Mus musculus (house mouse): Bcat1, Bcat2
- Drosophila melanogaster (fruit fly): Bcat
- Caenorhabditis elegans (nematode): bcat-1, Y44A6D.5
- Saccharomyces cerevisiae (budding yeast): BAT1, BAT2
- Arabidopsis thaliana (thale cress): BCAT-1, BCAT-2, BCAT7, AT1G50110, BCAT3, ATBCAT-5
- Escherichia coli K-12 MG1655: ilvE
- Bacillus subtilis subsp. subtilis 168: ybgE, ywaA
- Rattus norvegicus (rat): Bcat1, Bcat2
- Danio rerio (zebrafish): bcat1, bcat2
- Schizosaccharomyces pombe (fission yeast): eca39
- Oryza sativa japonica (Japanese rice): 136356559, 4331322, 4332151, 4336645, 4339583
- Mycobacterium tuberculosis H37Rv: ilvE
- Pseudomonas aeruginosa PAO1: ilvE
- Synechocystis sp. PCC 6803: ilvE

Cross-references:
- COG: COG0115
- GO: 0004084

References:
- Berger BJ et al. Methionine regeneration and aminotransferases in Bacillus subtilis, Bacillus cereus, and Bacillus anthracis. J Bacteriol 185:2418-31 (2003) doi:10.1128/JB.185.8.2418-2431.2003
